Reactions of EC class 2.7.1 outside named pathways (BKMS-react) (part 1 of 2)

- protein-tyrosine kinase (EC 2.7.1.112): ATP + protein tyrosine = ADP + protein tyrosine phosphate
   note: natural substrates
   ids: KEGG R02584; MetaCyc 2.7.10.1-RXN; SABIO-RK 2490; BRENDA BR44293,BR48589,BS398745
- deoxynucleoside kinase (EC 2.7.1.145): ATP + a 2'-deoxyribonucleoside = ADP + a 2'-deoxyribonucleoside 5'-phosphate
   note: natural substrates, nucleotide
   ids: KEGG R05806; MetaCyc 2.7.1.145-RXN; BRENDA BR47404
- acyl-phosphate-hexose phosphotransferase (EC 2.7.1.61): acyl phosphate + D-hexose = a carboxylate + D-hexose phosphate
   note: general reaction (see R08404,R08405,R08406 and R08407); natural substrates, generic
   ids: KEGG R03841; MetaCyc 2.7.1.61-RXN; BRENDA BR47419
- 6-phosphofructokinase (EC 2.7.1.11); phosphoribokinase (EC 2.7.1.18); phosphoribulokinase (EC 2.7.1.19): ATP + D-ribose 5-phosphate = ADP + alpha-D-ribose 1,5-bisphosphate
   note: natural substrates
   ids: KEGG R01050; MetaCyc PHOSPHORIBOKINASE-RXN; BRENDA BR47438,BS354094
- hexokinase (EC 2.7.1.1): ATP + D-hexose = ADP + D-hexose 6-phosphate
   note: general reaction (see R00299, R00760, R00867, R01326, R01600, R01786, R01961, R02865 and R03920); natural substrates
   ids: KEGG R02848; MetaCyc HEXOKINASE-RXN; SABIO-RK 2712; BRENDA BR47713
- hamamelose kinase (EC 2.7.1.102): ATP + D-hamamelose = ADP + D-hamamelose 2'-phosphate
   note: natural substrates
   ids: KEGG R03766; MetaCyc HAMAMELOSE-KINASE-RXN; BRENDA BR47716
- viomycin kinase (EC 2.7.1.103): ATP + viomycin = ADP + O-phosphoviomycin
   note: natural substrates
   ids: KEGG R03607; MetaCyc VIOMYCIN-KINASE-RXN; BRENDA BR47717
- nucleoside phosphotransferase (EC 2.7.1.77); AMP-thymidine kinase (EC 2.7.1.114): AMP + thymidine = adenosine + dTMP
   note: natural substrates
   ids: KEGG R01571; MetaCyc AMP--THYMIDINE-KINASE-RXN; BRENDA BR47727
- nucleoside phosphotransferase (EC 2.7.1.77); ADP-thymidine kinase (EC 2.7.1.118); ADP-specific phosphofructokinase (EC 2.7.1.146): ADP + thymidine = AMP + dTMP
   note: natural substrates
   ids: KEGG R01568; MetaCyc ADP--THYMIDINE-KINASE-RXN; BRENDA BR47731
- hygromycin-B 7''-O-kinase (EC 2.7.1.119); hygromycin B 4-O-kinase (EC 2.7.1.163): ATP + hygromycin B = ADP + 7''-O-phosphohygromycin B
   note: natural substrates
   ids: KEGG R03770; MetaCyc HYGROMYCIN-B-KINASE-RXN; BRENDA BR47732
- xylitol kinase (EC 2.7.1.122); xylulokinase (EC 2.7.1.17): ATP + xylitol = ADP + xylitol 5-phosphate
   note: natural substrates
   ids: KEGG R02136; MetaCyc XYLITOL-KINASE-RXN; BRENDA BR47736
- tau-protein kinase (EC 2.7.1.135): ATP + tau-protein = ADP + O-phospho-tau-protein
   note: natural substrates, protein
   ids: KEGG R03744; MetaCyc TAU-PROTEIN-KINASE-RXN; BRENDA BR47747
- macrolide 2'-kinase (EC 2.7.1.136): ATP + oleandomycin = ADP + oleandomycin 2'-O-phosphate
   note: natural substrates
   ids: KEGG R03780; MetaCyc MACROLIDE-2-KINASE-RXN; BRENDA BR47748
- glycerol-3-phosphate-glucose phosphotransferase (EC 2.7.1.142): sn-glycerol 3-phosphate + D-glucose = glycerol + D-glucose 6-phosphate
   note: natural substrates
   ids: KEGG R00850; MetaCyc 2.7.1.142-RXN; BRENDA BR47753
- erythritol kinase (D-erythritol 4-phosphate-forming) (EC 2.7.1.27): ATP + erythritol = ADP + D-erythritol 4-phosphate
   note: natural substrates
   ids: KEGG R02430; MetaCyc ERYTHRITOL-KINASE-RXN; BRENDA BR47766
- polyphosphate-glucose phosphotransferase (EC 2.7.1.63): (phosphate)n + D-glucose = (phosphate)n-1 + D-glucose 6-phosphate
   note: natural substrates, generic, polymer
   ids: KEGG R02185; MetaCyc 2.7.1.63-RXN; BRENDA BR47792
- nucleoside phosphotransferase (EC 2.7.1.77): a nucleotide + a 2'-deoxyribonucleoside = a nucleoside + a 2'-deoxyribonucleoside 5'-phosphate
   note: natural substrates, nucleotide
   ids: KEGG R02934,R07341; MetaCyc NUCLEOSIDE-PHOSPHOTRANSFERASE-RXN; BRENDA BR47803
- polynucleotide 5'-hydroxyl-kinase (EC 2.7.1.78): ATP + 5'-dephospho-DNA = ADP + 5'-phospho-DNA
   note: natural substrates
   ids: KEGG R03840; MetaCyc POLYNUCLEOTIDE-5-HYDROXYL-KINASE-RXN; SABIO-RK 3594; BRENDA BR47804
- diphosphate-serine phosphotransferase (EC 2.7.1.80): diphosphate + L-serine = phosphate + O-phospho-L-serine
   note: natural substrates
   ids: KEGG R00584; MetaCyc 2.7.1.80-RXN; BRENDA BR47806
- alkylglycerone kinase (EC 2.7.1.84): ATP + O-alkylglycerone = ADP + O-alkylglycerone phosphate
   note: natural substrates, generic
   ids: KEGG R03944; MetaCyc ALKYLGLYCERONE-KINASE-RXN; BRENDA BR47809
- beta-glucoside kinase (EC 2.7.1.85): ATP + cellobiose = ADP + 6-phospho-beta-D-glucosyl-(1->4)-D-glucose
   note: natural substrates
   ids: KEGG R01441,R06176; MetaCyc BETA-GLUCOSIDE-KINASE-RXN; BRENDA BR47810
- streptomycin 3''-kinase (EC 2.7.1.87): ATP + streptomycin = ADP + streptomycin 3''-phosphate
   note: natural substrates
   ids: KEGG R02227; MetaCyc STREPTOMYCIN-3-KINASE-RXN; BRENDA BR47812
- dihydrostreptomycin-6-phosphate 3'alpha-kinase (EC 2.7.1.88): ATP + dihydrostreptomycin 6-phosphate = ADP + dihydrostreptomycin 3'alpha,6-bisphosphate
   note: natural substrates
   ids: KEGG R03395; MetaCyc 2.7.1.88-RXN; BRENDA BR47813
- adenosylcobinamide kinase (EC 2.7.1.156): RTP + adenosylcobinamide = adenosylcobinamide phosphate + RDP
   note: natural substrates, nucleotide
   ids: MetaCyc 2.7.1.156-RXN; BRENDA BR47995
- diphosphate-glycerol phosphotransferase (EC 2.7.1.79): diphosphate + glycerol = phosphate + glycerol 1-phosphate
   note: natural substrates
   ids: MetaCyc 2.7.1.79-RXN; BRENDA BR48066
- kanamycin kinase (EC 2.7.1.95); aminoglycoside 3'-phosphotransferase (EC 2.7.1.B26): ATP + kanamycin = ADP + kanamycin 3'-phosphate
   note: natural substrates
   ids: KEGG R01888; MetaCyc KANAMYCIN-KINASE-RXN; SABIO-RK 10956,1947; BRENDA BR48067
- N-acetylhexosamine 1-kinase (EC 2.7.1.162): ATP + N-acetyl-D-hexosamine = ADP + N-acetyl-alpha-D-hexosamine 1-phosphate
   note: natural substrates, generic
   ids: KEGG R08962; MetaCyc RXN-9297; BRENDA BR48886
- protein-ribulosamine 3-kinase (EC 2.7.1.172): ATP + [protein]-N6-D-ribulosyl-L-lysine = ADP + [protein]-N6-(3-O-phospho-D-ribulosyl)-L-lysine
   note: natural substrates, protein
   ids: MetaCyc RXN-12003; BRENDA BR49473
- UDP-N-acetylglucosamine kinase (EC 2.7.1.176): ATP + UDP-N-acetyl-alpha-D-glucosamine = ADP + UDP-N-acetyl-alpha-D-glucosamine 3'-phosphate
   note: natural substrates
   ids: MetaCyc RXN-12979; BRENDA BR50057
- FAD:protein FMN transferase (EC 2.7.1.180): FAD + [Protein]-L-threonine <=> [Protein]-FMN-L-Threonine + AMP
   note: natural substrates, protein
   ids: MetaCyc RXN-14461; BRENDA BR50805
- 2-epi-5-epi-valiolone 7-kinase (EC 2.7.1.188): ATP + 2-epi-5-epi-valiolone = ADP + 2-epi-5-epi-valiolone 7-phosphate
   note: natural substrates
   ids: MetaCyc RXN-16279; BRENDA BR51232
- acarbose 7IV-phosphotransferase (EC 2.7.1.187): ATP + acarbose = ADP + acarbose 7IV-phosphate
   note: natural substrates
   ids: MetaCyc RXN-16280; BRENDA BR51233
- aminoglycoside 2''-phosphotransferase (EC 2.7.1.190): GTP + gentamicin = GDP + gentamicin 2''-phosphate
   note: natural substrates
   ids: MetaCyc RXN-16729; BRENDA BR51530
- C7-cyclitol 7-kinase (EC 2.7.1.214): ATP + validone = ADP + validone 7-phosphate
   note: natural substrates
   ids: MetaCyc RXN-9145; BRENDA BR51759
- aminoimidazole riboside kinase (EC 2.7.1.223): ATP + 5-amino-1-(beta-D-ribosyl)imidazole = ADP + 5-amino-1-(5-phospho-beta-D-ribosyl)imidazole
   note: natural substrates
   ids: MetaCyc RXN-19750; BRENDA BR52537
- cytidine diphosphoramidate kinase (EC 2.7.1.224): ATP + cytidine 5'-diphosphoramidate = ADP + cytidine 3'-phospho-5'-diphosphoramidate
   note: natural substrates
   ids: MetaCyc RXN-20029; BRENDA BR52538
- amicoumacin kinase (EC 2.7.1.230): ATP + amicoumacin A = ADP + amicoumacin A 2-phosphate
   note: natural substrates
   ids: MetaCyc RXN-20941; BRENDA BR53000
- amicoumacin kinase (EC 2.7.1.230): amicoumacin A 2-phosphate + H2O = amicoumacin A + phosphate
   note: natural substrates
   ids: MetaCyc RXN-20946; BRENDA BR53001
- levoglucosan kinase (EC 2.7.1.232): ATP + levoglucosan + H2O = ADP + D-glucose 6-phosphate
   note: natural substrates
   ids: MetaCyc RXN-18663; BRENDA BR53269
-  (EC 2.7.1); 1-phosphatidylinositol-5-phosphate 4-kinase (EC 2.7.1.149); 1-phosphatidylinositol-4-phosphate 5-kinase (EC 2.7.1.68): ATP + 1-phosphatidyl-1D-myo-inositol 3-phosphate = ADP + 1-phosphatidyl-1D-myo-inositol 3,4-bisphosphate
   note: natural substrates
   ids: MetaCyc RXN-10957; SABIO-RK 10297; BRENDA BS259600,BS357713
- inositol-polyphosphate multikinase (EC 2.7.1.151): inositol bisphosphate + ATP = inositol trisphosphate + ADP
   note: natural substrates
   ids: MetaCyc RXN-10948; BRENDA BS259661
- deoxyguanosine kinase (EC 2.7.1.113); deoxycytidine kinase (EC 2.7.1.74): UTP + deoxyguanosine = UDP + dGMP
   note: natural substrates
   ids: MetaCyc RXN-14098; SABIO-RK 13383; BRENDA BS357082
- riboflavin kinase (EC 2.7.1.26): ATP + roseoflavin = ADP + roseoflavin 5'-phosphate
   note: natural substrates
   ids: MetaCyc RXN-18510; BRENDA BS357390
- pyruvate kinase (EC 2.7.1.40): GDP + phosphoenolpyruvate = GTP + pyruvate
   note: natural substrates
   ids: KEGG R00430; MetaCyc RXN-14117; SABIO-RK 54; BRENDA BS357568
- deoxycytidine kinase (EC 2.7.1.74): UTP + 2'-deoxycytidine = UDP + 2'-deoxy-CMP
   note: natural substrates
   ids: MetaCyc RXN-14100; BRENDA BS357777
- deoxycytidine kinase (EC 2.7.1.74); 2'-deoxyadenosine kinase (EC 2.7.1.76); deoxyguanosine kinase (EC 2.7.1.113): UTP + deoxyadenosine = UDP + dAMP
   note: natural substrates
   ids: MetaCyc RXN-14099; SABIO-RK 14673; BRENDA BS357805
- xylulokinase (EC 2.7.1.17);  (EC 2.7.1): ATP + 1-deoxy-D-xylulose = ADP + 1-deoxy-D-xylulose 5-phosphate
   note: natural substrates
   ids: MetaCyc RXN0-382; BRENDA BS359696
- inositol-polyphosphate multikinase (EC 2.7.1.151); inositol-tetrakisphosphate 5-kinase (EC 2.7.1.140): ATP + 1D-myo-inositol 1,2,3,4,6-pentakisphosphate = ADP + 1D-myo-inositol 1,2,3,4,5,6-hexakisphosphate
   note: natural substrates
   ids: MetaCyc RXN-7186; BRENDA BS379210
- inositol-polyphosphate multikinase (EC 2.7.1.151): 2 ATP + 1D-myo-inositol 1,4,5-trisphosphate = 2 ADP + 1D-myo-inositol 1,3,4,5,6-pentakisphosphate
   note: natural substrates
   ids: MetaCyc RXN-13197; BRENDA BS379214
- pyruvate kinase (EC 2.7.1.40): dADP + phosphoenolpyruvate = dATP + pyruvate
   note: natural substrates
   ids: KEGG R01138; MetaCyc RXN-14192; SABIO-RK 57; BRENDA BS411968
- pyruvate kinase (EC 2.7.1.40): dGDP + phosphoenolpyruvate = dGTP + pyruvate
   note: natural substrates
   ids: KEGG R01858; MetaCyc RXN-14207; SABIO-RK 284; BRENDA BS411977
- farnesol kinase (EC 2.7.1.216); geranylgeraniol kinase (EC 2.7.1.B19): ATP + (2E,6E)-farnesol = ADP + (2E,6E)-farnesyl phosphate
   note: natural substrates
   ids: MetaCyc RXN-12304; BRENDA BS420308
-  (EC 2.7.1); geranylgeraniol kinase (EC 2.7.1.B19): CTP + geranylgeraniol = CDP + geranylgeranyl phosphate
   note: natural substrates
   ids: MetaCyc RXN-11629; BRENDA BS420507
- aminoglycoside 2''-phosphotransferase (EC 2.7.1.190): GTP + amikacin = GDP + amikacin 2''-phosphate
   note: natural substrates
   ids: MetaCyc RXN-16735; BRENDA BS433778
- aminoglycoside 2''-phosphotransferase (EC 2.7.1.190): GTP + arbekacin = GDP + arbekacin 2''-phosphate
   note: natural substrates
   ids: MetaCyc RXN-16734; BRENDA BS433780
- aminoglycoside 2''-phosphotransferase (EC 2.7.1.190): GTP + dibekacin = GDP + dibekacin 2''-phosphate
   note: natural substrates
   ids: MetaCyc RXN-16733; BRENDA BS433781
- aminoglycoside 2''-phosphotransferase (EC 2.7.1.190): GTP + kanamycin A = GDP + kanamycin A 2''-phosphate
   note: natural substrates
   ids: MetaCyc RXN-16730; BRENDA BS433788
- aminoglycoside 2''-phosphotransferase (EC 2.7.1.190): GTP + kanamycin B = GDP + kanamycin B 2''-phosphate
   note: natural substrates
   ids: MetaCyc RXN-16731; BRENDA BS433791
- aminoglycoside 2''-phosphotransferase (EC 2.7.1.190): GTP + sisomicin = GDP + sisomicin 2''-phosphate
   note: natural substrates
   ids: MetaCyc RXN-16736; BRENDA BS433797,BS458650
- aminoglycoside 2''-phosphotransferase (EC 2.7.1.190): GTP + tobramycin = GDP + tobramycin 2''-phosphate
   note: natural substrates
   ids: MetaCyc RXN-16732; BRENDA BS433798
- farnesol kinase (EC 2.7.1.216): ATP + geraniol = ADP + geranyl phosphate
   note: natural substrates
   ids: MetaCyc RXN-12307; BRENDA BS439138
- aminoglycoside 2''-phosphotransferase (EC 2.7.1.190): GTP + netilmicin = netilmycin 2''-phosphate + GDP + H+
   note: natural substrates
   ids: MetaCyc RXN-16737; BRENDA BS458648
- phosphoramidate-hexose phosphotransferase (EC 2.7.1.62): phosphoramidate + D-hexose = NH3 + alpha-D-hexose 1-phosphate
   note: general reaction (see R08514); natural substrates, generic
   ids: KEGG R03148; MetaCyc 2.7.1.62-RXN; BRENDA BR47418
- xylulokinase (EC 2.7.1.17); D-arabinokinase (EC 2.7.1.54): ATP + D-arabinose = ADP + D-arabinose 5-phosphate
   note: natural substrates
   ids: KEGG R01573; BRENDA BR47423
- [hydroxymethylglutaryl-CoA reductase (NADPH)] kinase (EC 2.7.1.109): ATP + [isocitrate dehydrogenase (NADP+)] = ADP + [isocitrate dehydrogenase (NADP+)] phosphate
   note: natural substrates
   ids: KEGG R02980,R03150,R03272,R03274,R03449,R03516,R04401,R04403,R04555; SABIO-RK 2983,3304,4093; BRENDA BR47729,BR47740,BR47745,BR47819,BR48056,BS357107,BS357158,BS357205
- N-acylmannosamine kinase (EC 2.7.1.60): ATP + N-acyl-D-mannosamine = ADP + N-acyl-D-mannosamine 6-phosphate
   note: natural substrates
   ids: KEGG R02650; BRENDA BR47791
- dephospho-[reductase kinase] kinase (EC 2.7.1.110): ATP + dephospho-{[hydroxymethylglutaryl-CoA reductase (NADPH)] kinase} = ADP + {[hydroxymethylglutaryl-CoA reductase (NADPH)] kinase}
   note: natural substrates, generic, protein
   ids: KEGG R04589; BRENDA BR48057
- diphosphate-purine nucleoside kinase (EC 2.7.1.143): diphosphate + a purine nucleoside = phosphate + a purine mononucleotide
   note: natural substrates, nucleotide
   ids: KEGG R03699; BRENDA BR48059
- hygromycin B 4-O-kinase (EC 2.7.1.163): ATP + hygromycin B = ADP + 4-O-phosphohygromycin B
   note: natural substrates
   ids: BRENDA BR48996
- D-glycero-alpha-D-manno-heptose-7-phosphate kinase (EC 2.7.1.168): D-glycero-alpha-D-manno-heptose 7-phosphate + ATP = D-glycero-alpha-D-manno-heptose 1,7-bisphosphate + ADP
   note: natural substrates
   ids: BRENDA BR49242
- polymannosyl GlcNAc-diphospho-ditrans,octacis-undecaprenol kinase (EC 2.7.1.181): ATP + alpha-D-Man-(1->2)-alpha-D-Man-(1->2)-[alpha-D-Man-(1->3)-alpha-D-Man-(1->3)-alpha-D-Man-(1->2)-alpha-D-Man-(1->2)]n-alpha-D-Man-(1->3)-alpha-D-Man-(1->3)-alpha-D-Man-(1->3)-alpha-D-GlcNAc-diphospho-ditrans,octacis-undecaprenol = ADP + 3-O-phospho-alpha-D-Man-(1->2)-alpha-D-Man-(1->2)-[alpha-D-Man-(1->3)-alpha-D-Man-(1->3)-alpha-D-Man-(1->2)-alpha-D-Man-(1->2)]n-alpha-D-Man-(1->3)-alpha-D-Man-(1->3)-alpha-D-Man-(1->3)-alpha-D-GlcNAc-diphospho-ditrans,octacis-undecaprenol
   note: natural substrates, polymer
   ids: BRENDA BR50677
- adenosine kinase (EC 2.7.1.20): ADP + ATP = ATP + ADP
   note: natural substrates
   ids: KEGG R00124; BRENDA BS141550
- phosphoramidate-hexose phosphotransferase (EC 2.7.1.62): phosphoramidate + D-glucose = D-glucose 1-phosphate + NH3
   note: natural substrates
   ids: KEGG R08514; BRENDA BS353930
- hexokinase (EC 2.7.1.1); glucokinase (EC 2.7.1.2); polyphosphate-glucose phosphotransferase (EC 2.7.1.63); mannokinase (EC 2.7.1.7): ITP + D-glucose = IDP + D-glucose 6-phosphate
   note: natural substrates
   ids: KEGG R00725; SABIO-RK 14,8536; BRENDA BS356928
- glucokinase (EC 2.7.1.2); polyphosphate-glucose phosphotransferase (EC 2.7.1.63); hexokinase (EC 2.7.1.1): 2'-dATP + D-glucose = 2'-dADP + D-glucose 6-phosphate
   note: natural substrates
   ids: KEGG R01139; SABIO-RK 15; BRENDA BS356929
- 6-phosphofructokinase (EC 2.7.1.11): ITP + D-fructose 6-phosphate = IDP + D-fructose 1,6-bisphosphate
   note: natural substrates
   ids: KEGG R00770; SABIO-RK 24; BRENDA BS357049
- 6-phosphofructokinase (EC 2.7.1.11): CTP + D-fructose 6-phosphate = CDP + D-fructose 1,6-bisphosphate
   note: natural substrates
   ids: KEGG R00767; SABIO-RK 23; BRENDA BS357050
- 6-phosphofructokinase (EC 2.7.1.11): UTP + D-fructose 6-phosphate = UDP + D-fructose 1,6-bisphosphate
   note: natural substrates
   ids: KEGG R00769; SABIO-RK 22; BRENDA BS357051
- hexokinase (EC 2.7.1.1); fructokinase (EC 2.7.1.4): dATP + D-fructose = dADP + D-fructose 6-phosphate
   note: natural substrates
   ids: KEGG R01140; BRENDA BS357558
- fructokinase (EC 2.7.1.4); hexokinase (EC 2.7.1.1): ITP + D-fructose = IDP + D-fructose 6-phosphate
   note: natural substrates
   ids: KEGG R00876; BRENDA BS357560
- pyruvate kinase (EC 2.7.1.40): UDP + phosphoenolpyruvate = UTP + pyruvate
   note: natural substrates
   ids: KEGG R00659; SABIO-RK 53; BRENDA BS357567
- pyruvate kinase (EC 2.7.1.40): CDP + phosphoenolpyruvate = CTP + pyruvate
   note: natural substrates
   ids: KEGG R00572; SABIO-RK 55; BRENDA BS357569
- pyruvate kinase (EC 2.7.1.40): IDP + phosphoenolpyruvate = ITP + pyruvate
   note: natural substrates
   ids: KEGG R00724; SABIO-RK 56; BRENDA BS357571
- mannokinase (EC 2.7.1.7); hexokinase (EC 2.7.1.1): ITP + D-mannose = IDP + D-mannose 6-phosphate
   note: natural substrates
   ids: KEGG R01327; BRENDA BS357724
- hexokinase (EC 2.7.1.1); mannokinase (EC 2.7.1.7): dATP + D-mannose = dADP + D-mannose 6-phosphate
   note: natural substrates
   ids: KEGG R01330; BRENDA BS357742
- anhydro-N-acetylmuramic acid kinase (EC 2.7.1.170): ATP + 1,6-anhydro-N-acetyl-beta-muramate + H2O = ADP + N-acetyl-beta-muramate 6-phosphate + H+
   note: natural substrates
   ids: BRENDA BS416595
- aminoglycoside 2''-phosphotransferase (EC 2.7.1.190): GTP + gentamicin C = GDP + gentamicin C 2''-phosphate
   note: natural substrates
   ids: BRENDA BS433782
- ketohexokinase (EC 2.7.1.3); fructokinase (EC 2.7.1.4): ATP + Sedoheptulose <=> ADP + Sedoheptulose 1-phosphate
   note: The phosphorylation of |FRAME: SEDOHEPTULOSE| to |FRAME: CPD-21527| was initially described from mammalian liver |CITS: [4307036]|. It was later shown that the activity is catalyzed by |FRAME: EC-2.7.1.4|, which phosphorylates it with a catalytic efficiency amounting to 6% of that observed with fructose |CITS: [193556][18775706]|.; natural substrates
   ids: KEGG R03819; MetaCyc RXN-19915
- diacylglycerol kinase (ATP) (EC 2.7.1.107); acylglycerol kinase (EC 2.7.1.94): ATP + 1,2-dipalmitoyl-sn-glycerol = ADP + 1,2-dipalmitoyl-sn-glycerol 3-phosphate
   note: natural substrates
   ids: SABIO-RK 16165; BRENDA BS356972
- mevalonate kinase (EC 2.7.1.36): ATP + mevalonate = ADP + phosphomevalonate
   note: natural substrates
   ids: SABIO-RK 6922; BRENDA BS357528
- adenosine kinase (EC 2.7.1.20): ATP + 2-methyladenosine = ADP + 2-methyl-AMP
   note: natural substrates
   ids: SABIO-RK 13215; BRENDA BS378436
- thymidine kinase (EC 2.7.1.21); deoxynucleoside kinase (EC 2.7.1.145): ATP + acyclovir = ADP + acyclovir phosphate
   note: natural substrates
   ids: SABIO-RK 8110; BRENDA BS378452
- pantothenate kinase (EC 2.7.1.33): ATP + N-heptylpantothenamide = ADP + N-heptylpantothenamide 4-phosphate
   note: natural substrates
   ids: SABIO-RK 12944; BRENDA BS378550
- diphosphate-glycerol phosphotransferase (EC 2.7.1.79): Diphosphate + Glycerol <=> Orthophosphate + sn-Glycerol 1-phosphate
   note: natural substrates
   ids: KEGG R01044
- hexokinase (EC 2.7.1.1): ITP + D-Glucosamine <=> IDP + D-Glucosamine 6-phosphate
   note: natural substrates
   ids: KEGG R01964
- hexokinase (EC 2.7.1.1): dATP + D-Glucosamine <=> dADP + D-Glucosamine 6-phosphate
   note: natural substrates
   ids: KEGG R01965
- acylglycerol kinase (EC 2.7.1.94): ATP + 2-Acylglycerol <=> ADP + 2-Acyl-sn-glycerol 3-phosphate
   note: see R02757 (1-acyl type reaction); natural substrates
   ids: KEGG R02758
- hexokinase (EC 2.7.1.1): ITP + D-Hexose <=> IDP + D-Hexose 6-phosphate
   note: general reaction (R00725, R00876, R01327, R01964 and R02867); natural substrates
   ids: KEGG R02849
- hexokinase (EC 2.7.1.1): dATP + D-Hexose <=> dADP + D-Hexose 6-phosphate
   note: general reaction (see R01139, R01140, R01330, R01965 and R02868); natural substrates
   ids: KEGG R02850
- hexokinase (EC 2.7.1.1): ATP + D-Sorbitol <=> ADP + Sorbitol 6-phosphate
   note: natural substrates
   ids: KEGG R02865
- hexokinase (EC 2.7.1.1): ITP + D-Sorbitol <=> IDP + Sorbitol 6-phosphate
   note: natural substrates
   ids: KEGG R02867
- hexokinase (EC 2.7.1.1): dATP + D-Sorbitol <=> dADP + Sorbitol 6-phosphate
   note: natural substrates
   ids: KEGG R02868
- adenylyl-sulfate kinase (EC 2.7.1.25): ATP + Adenylylselenate <=> ADP + 3'-Phosphoadenylylselenate
   note: natural substrates
   ids: KEGG R04928
- nucleoside phosphotransferase (EC 2.7.1.77): Nucleoside + Deoxynucleoside 5'-phosphate <=> Deoxynucleoside + Nucleoside 3'-phosphate
   note: natural substrates, nucleotide
   ids: KEGG R05304
- acyl-phosphate-hexose phosphotransferase (EC 2.7.1.61): Acyl phosphate + D-Glucose <=> Carboxylate + D-Glucose 6-phosphate
   note: natural substrates
   ids: KEGG R08404
- acyl-phosphate-hexose phosphotransferase (EC 2.7.1.61): Acyl phosphate + D-Mannose <=> Carboxylate + D-Mannose 6-phosphate
   note: natural substrates
   ids: KEGG R08405
- acyl-phosphate-hexose phosphotransferase (EC 2.7.1.61): Acyl phosphate + D-Fructose <=> Carboxylate + D-Fructose 6-phosphate
   note: natural substrates
   ids: KEGG R08406
- acyl-phosphate-hexose phosphotransferase (EC 2.7.1.61): Acyl phosphate + D-Fructose <=> Carboxylate + D-Fructose 1-phosphate
   note: natural substrates
   ids: KEGG R08407
- protein-Npi-phosphohistidine-D-glucosaminate phosphotransferase (EC 2.7.1.203): 2-Amino-2-deoxy-D-gluconate + Protein N(pi)-phospho-L-histidine <=> D-Glucosaminate-6-phosphate + Protein histidine
   note: natural substrates
   ids: 
- protein-Npi-phosphohistidine-2-O-alpha-mannosyl-D-glycerate phosphotransferase (EC 2.7.1.195): Protein N(pi)-phospho-L-histidine + 2-O-(alpha-D-Mannosyl)-D-glycerate <=> Protein histidine + 2-O-(6-Phospho-alpha-mannosyl)-D-glycerate
   note: natural substrates
   ids: 
- protein-Npi-phosphohistidine-N,N'-diacetylchitobiose phosphotransferase (EC 2.7.1.196): Protein N(pi)-phospho-L-histidine + Chitobiose <=> Protein histidine + N,N'-Diacetylchitobiose 6'-phosphate
   note: natural substrates
   ids: 
- protein-Npi-phosphohistidine-D-galactose phosphotransferase (EC 2.7.1.204): Protein N(pi)-phospho-L-histidine + D-Galactose <=> Protein histidine + D-Galactose 6-phosphate
   note: natural substrates
   ids: 
- protein-Npi-phosphohistidine-cellobiose phosphotransferase (EC 2.7.1.205): Protein N(pi)-phospho-L-histidine + Cellobiose <=> Protein histidine + 6-Phospho-beta-D-glucosyl-(1,4)-D-glucose
   note: natural substrates
   ids: 
- glycoprotein-mannosyl O6-kinase (EC 2.7.1.183): ATP + 3-O-[N-Acetyl-beta-D-galactosaminyl-(1->3)-N-acetyl-beta-D-glucosaminyl-(1->4)-alpha-D-mannosyl]-L-threonyl-[protein] <=> ADP + 3-O-[N-Acetyl-beta-D-galactosaminyl-(1->3)-N-acetyl-beta-D-glucosaminyl-(1->4)-alpha-D-(6-phospho)mannosyl]-L-threonyl-[protein]
   note: natural substrates, protein
   ids: 
- glycoprotein-mannosyl O6-kinase (EC 2.7.1.183): O-mannose core M3 + ATP <=> Phospho-core M3 + ADP
   note: natural substrates
   ids: 
-  (EC 2.7.1): ATP + D-Arabinose <=> ADP + alpha-D-Arabinopyranose 1-phosphate
   note: natural substrates
   ids: 
- lipopolysaccharide core heptose(I) kinase (EC 2.7.1.235): ATP + alpha-L-gro-manHep-(1->3)-alpha-L-gro-manHep-(1->5)-[alpha-Kdo-(2->4)]-Kdo <=> ADP + alpha-L-gro-manHep-(1->3)-alpha-L-gro-manHep2P-(1->5)-[alpha-Kdo-(2->4)]-Kdo
   note: natural substrates
   ids: 
- diphosphate-purine nucleoside kinase (EC 2.7.1.143): purine ribonucleoside + diphosphate = purine ribonucleoside 5'-monophosphate + phosphate + H+
   note: natural substrates, nucleotide
   ids: MetaCyc 2.7.1.143-RXN
-  (EC 2.7.1): L-ascorbate + diphosphate = H+ + 2-phospho-L-ascorbate + phosphate
   note: natural substrates
   ids: MetaCyc ASCORBATE-PHOSPHORYLATION-III-RXN
-  (EC 2.7.1): L-ascorbate + acetyl phosphate = H+ + 2-phospho-L-ascorbate + acetate
   note: natural substrates
   ids: MetaCyc ASCORBATE-PHOSPHORYLATION-IV-RXN
-  (EC 2.7.1): L-ascorbate + ATP = H+ + 2-phospho-L-ascorbate + ADP
   note: Reaction unbalanced because the structure of phosphoascorbate is not known yet.; natural substrates
   ids: MetaCyc ASCORBATE-PHOSPHORYLATION-RXN
- D-arabinokinase (EC 2.7.1.54): aldehydo-D-arabinose + ATP = H+ + aldehydo-D-arabinose 5-phosphate + ADP
   note: natural substrates
   ids: MetaCyc D-ARABINOKINASE-RXN
- N-acylmannosamine kinase (EC 2.7.1.60): N-acyl-D-mannosamine + ATP = N-acyl-alpha-D-mannosamine 6-phosphate + ADP + H+
   note: natural substrates, generic
   ids: MetaCyc N-ACYLMANNOSAMINE-KINASE-RXN
- ribulokinase (EC 2.7.1.16): ATP + ribulose = ADP + L(or D)-ribulose 5-phosphate + H+
   note: natural substrates
   ids: MetaCyc RIBULOKIN-RXN
- hygromycin B 4-O-kinase (EC 2.7.1.163): hygromycin B + ATP = H+ + 4-O-phosphohygromycin + ADP
   note: natural substrates
   ids: MetaCyc RXN-10030
-  (EC 2.7.1): [protein]-N6-D-psicosyl-L-lysine + ATP = [protein]-N6-(O3)-phospho-D-psicosyl-L-lysine + ADP + H+
   note: This enzyme plays a role in freeing proteins from ribulosamines or psicosamines, which might arise from the reaction of amines with glucose and/or glycolytic intermediates. This role is shared by protein-fructosamine 3-kinase (|FRAME:RXN-12005 "EC 2.7.1.h"|), which has, in addition, the unique capacity to phosphorylate fructosamines |CITS: [14633848]|. The plant enzyme also phosphorylates [protein]-N6-D-erythrulosyl-L-lysine |CITS: [15705060]|. No activity with [protein]-N6-D-fructosyl-L-lysine |CITS: [14633848][15705060]|.; natural substrates, protein
   ids: MetaCyc RXN-12004
- protein-fructosamine 3-kinase (EC 2.7.1.171): [protein]-N6-(1-deoxy-D-fructos-1-yl)-L-lysine + ATP = [protein]-N6-(1-deoxy-3-O-phospho-D-fructos-1-yl)-L-lysine + ADP + H+
   note: natural substrates, protein
   ids: MetaCyc RXN-12005
-  (EC 2.7.1): [protein]-N6-D-erythrulosyl-L-lysine + ATP = [protein]-N6-(O3)-phospho-D-erythrulosyl-L-lysine + ADP + H+
   note: Nonenzymatic glycation is an important factor in the pathogenesis of diabetic complications. Key early intermediates in this process are fructosamines, such as [protein]-N6-D-fructosyl-L-lysine. Fructosamine-3-kinase is part of an ATP-dependent system for removing carbohydrates from nonenzymatically glycated proteins. The phosphorylation destablilizes the [protein]-N6-D-fructosyl-L-lysine adduct and leads to its spontaneous decomposition.; natural substrates, protein
   ids: MetaCyc RXN-12006
-  (EC 2.7.1): ecdysone + ATP = ecdysone 22-phosphate + ADP + H+
   note: natural substrates
   ids: MetaCyc RXN-14755
- protein-Npi-phosphohistidine-D-glucose phosphotransferase (EC 2.7.1.199): [HPr protein]-Npi-phospho-L-histidine + D-glucose = D-glucose 6-phosphate + [HPr]-L-histidine
   note: natural substrates, protein
   ids: MetaCyc RXN-15083
- protein-Npi-phosphohistidine-D-fructose phosphotransferase (EC 2.7.1.202): [HPr protein]-Npi-phospho-L-histidine + D-fructose = D-fructose 1-phosphate + [HPr]-L-histidine
   note: natural substrates, protein
   ids: MetaCyc RXN-15084
- protein-Npi-phosphohistidine-lactose phosphotransferase (EC 2.7.1.207): [HPr protein]-Npi-phospho-L-histidine + lactose = lactose 6'-phosphate + [HPr]-L-histidine
   note: natural substrates, protein
   ids: MetaCyc RXN-15085
- protein-Npi-phosphohistidine-cellobiose phosphotransferase (EC 2.7.1.205): [HPr protein]-Npi-phospho-L-histidine + D-cellobiose = D-cellobiose 6'-phosphate + [HPr]-L-histidine
   note: natural substrates, protein
   ids: MetaCyc RXN-15086
- protein-Npi-phosphohistidine-D-mannose phosphotransferase (EC 2.7.1.191): [HPr protein]-Npi-phospho-L-histidine + D-mannose = D-mannose 6-phosphate + [HPr]-L-histidine
   note: natural substrates, protein
   ids: MetaCyc RXN-15087
- protein-Npi-phosphohistidine-maltose phosphotransferase (EC 2.7.1.208): [HPr protein]-Npi-phospho-L-histidine + maltose = maltose 6'-phosphate + [HPr]-L-histidine
   note: natural substrates, protein
   ids: MetaCyc RXN-15092
- protein-Npi-phosphohistidine-D-galactose phosphotransferase (EC 2.7.1.204): [HPr protein]-Npi-phospho-L-histidine + D-galactose = D-galactose 6-phosphate + [HPr]-L-histidine
   note: natural substrates, protein
   ids: MetaCyc RXN-15093
- protein-Npi-phosphohistidine-L-sorbose phosphotransferase (EC 2.7.1.206): [HPr protein]-Npi-phospho-L-histidine + L-sorbose = L-sorbose 1-phosphate + [HPr]-L-histidine
   note: natural substrates, protein
   ids: MetaCyc RXN-15094
- protein-Npi-phosphohistidine-N,N'-diacetylchitobiose phosphotransferase (EC 2.7.1.196): [HPr protein]-Npi-phospho-L-histidine + chitobiose = chitobiose 6'-phosphate + [HPr]-L-histidine
   note: natural substrates, protein
   ids: MetaCyc RXN-15096
- protein-Npi-phosphohistidine-D-glucose phosphotransferase (EC 2.7.1.199): [HPr protein]-Npi-phospho-L-histidine + aldehydo-D-glucose = aldehydo-D-glucose 6-phosphate + [HPr]-L-histidine
   note: natural substrates, protein
   ids: MetaCyc RXN-15143
- protein-Npi-phosphohistidine-D-fructose phosphotransferase (EC 2.7.1.202): [HPr protein]-Npi-phospho-L-histidine + keto-D-fructose = keto-D-fructose 1-phosphate + [HPr]-L-histidine
   note: natural substrates, protein
   ids: MetaCyc RXN-15150
- protein-Npi-phosphohistidine-D-fructose phosphotransferase (EC 2.7.1.202): [HPr protein]-Npi-phospho-L-histidine + D-fructofuranose = D-fructofuranose 1-phosphate + [HPr]-L-histidine
   note: natural substrates, protein
   ids: MetaCyc RXN-15151
- protein-Npi-phosphohistidine-D-fructose phosphotransferase (EC 2.7.1.202): [HPr protein]-Npi-phospho-L-histidine + D-fructofuranose = alpha-D-fructofuranose 1-phosphate + [HPr]-L-histidine
   note: natural substrates, protein
   ids: MetaCyc RXN-15152
- protein-Npi-phosphohistidine-D-fructose phosphotransferase (EC 2.7.1.202): [HPr protein]-Npi-phospho-L-histidine + D-fructofuranose = beta-D-fructofuranose 1-phosphate + [HPr]-L-histidine
   note: natural substrates, protein
   ids: MetaCyc RXN-15154
- protein-Npi-phosphohistidine-D-fructose phosphotransferase (EC 2.7.1.202): [HPr protein]-Npi-phospho-L-histidine + D-fructopyranose = D-fructopyranose 1-phosphate + [HPr]-L-histidine
   note: natural substrates, protein
   ids: MetaCyc RXN-15155
- protein-Npi-phosphohistidine-D-fructose phosphotransferase (EC 2.7.1.202): [HPr protein]-Npi-phospho-L-histidine + D-fructopyranose = beta-D-fructopyranose 1-phosphate + [HPr]-L-histidine
   note: natural substrates, protein
   ids: MetaCyc RXN-15157
- protein-Npi-phosphohistidine-lactose phosphotransferase (EC 2.7.1.207): [HPr protein]-Npi-phospho-L-histidine + lactose = alpha-lactose 6'-phosphate + [HPr]-L-histidine
   note: natural substrates, protein
   ids: MetaCyc RXN-15158
- protein-Npi-phosphohistidine-lactose phosphotransferase (EC 2.7.1.207): [HPr protein]-Npi-phospho-L-histidine + lactose = beta-lactose 6'-phosphate + [HPr]-L-histidine
   note: natural substrates, protein
   ids: MetaCyc RXN-15159
- protein-Npi-phosphohistidine-cellobiose phosphotransferase (EC 2.7.1.205): [HPr protein]-Npi-phospho-L-histidine + D-cellobiose = alpha-D-cellobiose 6'-phosphate + [HPr]-L-histidine
   note: natural substrates, protein
   ids: MetaCyc RXN-15160
- protein-Npi-phosphohistidine-cellobiose phosphotransferase (EC 2.7.1.205): [HPr protein]-Npi-phospho-L-histidine + D-cellobiose = beta-D-cellobiose 6'-phosphate + [HPr]-L-histidine
   note: natural substrates, protein
   ids: MetaCyc RXN-15161
- protein-Npi-phosphohistidine-D-mannose phosphotransferase (EC 2.7.1.191): [HPr protein]-Npi-phospho-L-histidine + aldehydo-D-mannose = aldehydo-D-mannose 6-phosphate + [HPr]-L-histidine
   note: natural substrates, protein
   ids: MetaCyc RXN-15162
- protein-Npi-phosphohistidine-D-mannose phosphotransferase (EC 2.7.1.191): [HPr protein]-Npi-phospho-L-histidine + D-mannopyranose = alpha-D-mannopyranose 6-phosphate + [HPr]-L-histidine
   note: natural substrates, protein
   ids: MetaCyc RXN-15164
- protein-Npi-phosphohistidine-D-mannose phosphotransferase (EC 2.7.1.191): [HPr protein]-Npi-phospho-L-histidine + D-mannopyranose = beta-D-mannopyranose 6-phosphate + [HPr]-L-histidine
   note: natural substrates, protein
   ids: MetaCyc RXN-15165
- protein-Npi-phosphohistidine-maltose phosphotransferase (EC 2.7.1.208): [HPr protein]-Npi-phospho-L-histidine + maltose = alpha-maltose 6'-phosphate + [HPr]-L-histidine
   note: natural substrates, protein
   ids: MetaCyc RXN-15166
- protein-Npi-phosphohistidine-maltose phosphotransferase (EC 2.7.1.208): [HPr protein]-Npi-phospho-L-histidine + maltose = beta-maltose 6'-phosphate + [HPr]-L-histidine
   note: natural substrates, protein
   ids: MetaCyc RXN-15167
- protein-Npi-phosphohistidine-D-galactose phosphotransferase (EC 2.7.1.204): [HPr protein]-Npi-phospho-L-histidine + aldehydo-D-galactose = aldehydo-D-galactose 6-phosphate + [HPr]-L-histidine
   note: natural substrates, protein
   ids: MetaCyc RXN-15168
- protein-Npi-phosphohistidine-D-galactose phosphotransferase (EC 2.7.1.204): [HPr protein]-Npi-phospho-L-histidine + D-galactopyranose = D-galactopyranose 6-phosphate + [HPr]-L-histidine
   note: natural substrates, protein
   ids: MetaCyc RXN-15169
- protein-Npi-phosphohistidine-D-galactose phosphotransferase (EC 2.7.1.204): [HPr protein]-Npi-phospho-L-histidine + D-galactopyranose = alpha-D-galactose 6-phosphate + [HPr]-L-histidine
   note: natural substrates, protein
   ids: MetaCyc RXN-15170
- protein-Npi-phosphohistidine-D-galactose phosphotransferase (EC 2.7.1.204): [HPr protein]-Npi-phospho-L-histidine + D-galactopyranose = beta-D-galactose 6-phosphate + [HPr]-L-histidine
   note: natural substrates, protein
   ids: MetaCyc RXN-15171
- protein-Npi-phosphohistidine-L-sorbose phosphotransferase (EC 2.7.1.206): [HPr protein]-Npi-phospho-L-histidine + keto-L-sorbose = keto-L-sorbose 1-phosphate + [HPr]-L-histidine
   note: natural substrates, protein
   ids: MetaCyc RXN-15172
- protein-Npi-phosphohistidine-L-sorbose phosphotransferase (EC 2.7.1.206): [HPr protein]-Npi-phospho-L-histidine + L-sorbofuranose = L-sorbofuranose 1-phosphate + [HPr]-L-histidine
   note: natural substrates, protein
   ids: MetaCyc RXN-15173
- protein-Npi-phosphohistidine-L-sorbose phosphotransferase (EC 2.7.1.206): [HPr protein]-Npi-phospho-L-histidine + L-sorbofuranose = alpha-L-sorbofuranose 1-phosphate + [HPr]-L-histidine
   note: natural substrates, protein
   ids: MetaCyc RXN-15174
- protein-Npi-phosphohistidine-L-sorbose phosphotransferase (EC 2.7.1.206): [HPr protein]-Npi-phospho-L-histidine + L-sorbofuranose = beta-L-sorbofuranose 1-phosphate + [HPr]-L-histidine
   note: natural substrates, protein
   ids: MetaCyc RXN-15175
- protein-Npi-phosphohistidine-L-sorbose phosphotransferase (EC 2.7.1.206): [HPr protein]-Npi-phospho-L-histidine + L-sorbopyranose = L-sorbopyranose 1-phosphate + [HPr]-L-histidine
   note: natural substrates, protein
   ids: MetaCyc RXN-15176
- protein-Npi-phosphohistidine-L-sorbose phosphotransferase (EC 2.7.1.206): [HPr protein]-Npi-phospho-L-histidine + L-sorbopyranose = alpha-L-sorbopyranose 1-phosphate + [HPr]-L-histidine
   note: natural substrates, protein
   ids: MetaCyc RXN-15177
- protein-Npi-phosphohistidine-L-sorbose phosphotransferase (EC 2.7.1.206): [HPr protein]-Npi-phospho-L-histidine + L-sorbopyranose = beta-L-sorbopyranose 1-phosphate + [HPr]-L-histidine
   note: natural substrates, protein
   ids: MetaCyc RXN-15178
- protein-Npi-phosphohistidine-trehalose phosphotransferase (EC 2.7.1.201): [HPr protein]-Npi-phospho-L-histidine + alpha,beta-trehalose = alpha,beta-trehalose 6-phosphate + [HPr]-L-histidine
   note: natural substrates, protein
   ids: MetaCyc RXN-15180
- protein-Npi-phosphohistidine-N,N'-diacetylchitobiose phosphotransferase (EC 2.7.1.196): [HPr protein]-Npi-phospho-L-histidine + chitobiose = alpha-chitobiose 6'-phosphate + [HPr]-L-histidine
   note: natural substrates, protein
   ids: MetaCyc RXN-15181
- protein-Npi-phosphohistidine-N-acetyl-D-glucosamine phosphotransferase (EC 2.7.1.193): [HPr protein]-Npi-phospho-L-histidine + N-acetyl-alpha-D-glucosamine = N-acetyl-alpha-D-glucosamine 6-phosphate + [HPr]-L-histidine
   note: natural substrates, protein
   ids: MetaCyc RXN-15184
- protein-Npi-phosphohistidine-N-acetyl-D-glucosamine phosphotransferase (EC 2.7.1.193): [HPr protein]-Npi-phospho-L-histidine + N-acetyl-beta-D-glucosamine = N-acetyl-beta-D-glucosamine 6-phosphate + [HPr]-L-histidine
   note: natural substrates, protein
   ids: MetaCyc RXN-15185
-  (EC 2.7.1): sucrose + ATP = sucrose 6G-phosphate + ADP + H+
   note: natural substrates
   ids: MetaCyc RXN-15343
- aminoglycoside 2''-phosphotransferase (EC 2.7.1.190): GTP + gentamicin A = gentamicin A (2'')-phosphate + GDP + H+
   note: natural substrates
   ids: MetaCyc RXN-16728
-  (EC 2.7.1.M2): C32-mycoketide + ATP = C32-phosphomycoketide + ADP + H+
   note: natural substrates
   ids: MetaCyc RXN-17205
- nucleoside phosphotransferase (EC 2.7.1.77): nucleoside 3'-monophosphate + 2'-deoxyribonucleoside = nucleoside + 2'-deoxyribonucleoside 5'-monophosphate
   note: natural substrates, nucleotide
   ids: MetaCyc RXN-17945